Kinetic measurements of one enzymatic reaction
Pyrococcus furiosus: aldehyde ferredoxin oxidoreductase (EC 1.2.7.5), aor (Q51739). Source: The novel tungsten-iron-sulfur protein of the hyperthermophilic archaebacterium, Pyrococcus furiosus, is an aldehyde ferredoxin oxidoreductase. Evidence for its participation in a unique glycolytic pathway (PMID 1907273).
  - forward direction; rate law Michaelis-Menten; pH 8.4, 80 °C; concentration(Oxidized ferredoxin) 2.5e-05 to 0.0004 M, Km(Oxidized ferredoxin) 0.0002 M, concentration(Crotonaldehyde) 0.0002 M, Vmax 0.0006833 mol s^-1 g^-1

Reaction: H2O + 2 Oxidized ferredoxin + Crotonaldehyde <-> Pyruvate + 2 H+ + 2 Reduced ferredoxin (SABIO-RK)
MetaNetX Reaction: MNXR131010